Reaction: reduced [NADPH--hemoprotein reductase] (MNXM1090405) + 4'-O-methylnorbelladine (MNXM4996) + O2 (MNXM735438) = oxidized [NADPH--hemoprotein reductase] (MNXM1090406) + (10bS,4aR)-noroxomaritidine (MNXM162596) + 2 H2O (WATER)
Not balanced or not checked.
Compounds:
- reduced [NADPH--hemoprotein reductase] (MNXM1090405; rheaG:11964)
- 4'-O-methylnorbelladine (MNXM4996; chebi:133993), C16H20NO3, charge 1, SMILES COC1=C(O)C=C(C[NH2+]CCC2=CC=C(O)C=C2)C=C1
- O2 (MNXM735438; chebi:15379), O2, charge 0, SMILES O=O
- oxidized [NADPH--hemoprotein reductase] (MNXM1090406; rheaG:11965)
- (10bS,4aR)-noroxomaritidine (MNXM162596; chebi:133996), C16H18NO3, charge 1, SMILES COC1=C(O)C=C2C[NH+]3CC[C@]4(C=CC(=O)C[C@@H]34)C2=C1
- H2O (WATER; mnx:WATER), H2O, charge 0, SMILES [H]O[H]

The same reaction in each source database:
- Rhea: 4'-O-methylnorbelladine + reduced [NADPH--hemoprotein reductase] + O2 = (10bS,4aR)-noroxomaritidine + oxidized [NADPH--hemoprotein reductase] + 2 H2O + H(+)

Names: noroxomaritidine synthase
EC numbers: 1.14.19.50 (noroxomaritidine synthase)
Source identifiers: Rhea 51264
MetaNetX MNXR169649
